BLM complex (Bloom syndrome protein complex)
Signalling relations curated in SPIKE. Organism: Homo sapiens.
Interact with Faconi anemia core complex
nature reviews genetics volume 8 october 2007 pp. 735

No gene was foumd related to blap250

- Complex with members: TOP3A, BLM, RMI1, RPA1, RPA3, RPA2
- Member of: BRAFT (complex)